Organism: Escherichia coli O127:H6 (strain E2348/69 / EPEC)

Sub-pathway: (S)-dihydroorotate from bicarbonate
Step 2 of 3: Aspartate carbamoyltransferase catalytic subunit, gene pyrB (E2348C_4571), UniProt B7UQQ5, EC 2.1.3.2
  carbamoyl phosphate + L-aspartate = N-carbamoyl-L-aspartate + phosphate + H(+) [RHEA:20013]
  Function: Catalyzes the condensation of carbamoyl phosphate and aspartate to form carbamoyl aspartate and inorganic phosphate, the committed step in the de novo pyrimidine nucleotide biosynthesis pathway.
  Evidence for the pathway: by sequence model
Step 3 of 3: Dihydroorotase, gene pyrC (E2348C_1152), UniProt B7UP76, EC 3.5.2.3
  (S)-dihydroorotate + H2O = N-carbamoyl-L-aspartate + H(+) [RHEA:24296]
  Cofactors: Zn(2+)
  Evidence for the pathway: by sequence model

Sub-pathway: orotate from (S)-dihydroorotate (quinone route)
Step 1 of 1: Dihydroorotate dehydrogenase (quinone), gene pyrD (E2348C_0931), UniProt B7UN24, EC 1.3.5.2
  (S)-dihydroorotate + a quinone = orotate + a quinol [RHEA:30187]
  Cofactors: FMN
  Location: Cell membrane; Peripheral membrane protein
  Function: Catalyzes the conversion of dihydroorotate to orotate with quinone as electron acceptor.
  Evidence for the pathway: by sequence model

Sub-pathway: UMP from orotate
Step 1 of 2: Orotate phosphoribosyltransferase, gene pyrE (E2348C_3891), UniProt B7UM49, EC 2.4.2.10
  orotidine 5'-phosphate + diphosphate = orotate + 5-phospho-alpha-D-ribose 1-diphosphate [RHEA:10380]
  Cofactors: Mg(2+)
  Function: Catalyzes the transfer of a ribosyl phosphate group from 5-phosphoribose 1-diphosphate to orotate, leading to the formation of orotidine monophosphate (OMP).
  Evidence for the pathway: by sequence model
Step 2 of 2: Orotidine 5'-phosphate decarboxylase, gene pyrF (E2348C_1473), UniProt B7UR89, EC 4.1.1.23
  orotidine 5'-phosphate + H(+) = UMP + CO2 [RHEA:11596]
  Evidence for the pathway: by sequence model

Pathway: UMP biosynthesis via de novo pathway (pyrimidine metabolism) in Escherichia coli O127:H6 (strain E2348/69 / EPEC).
